The JAK–STAT Pathway in Childhood B-Cell Acute Lymphoblastic Leukemia
The Role of the JAK–STAT Pathway in Childhood B-Cell Acute Lymphoblastic Leukemia. Karolina Joanna Ziętara, et al. Int J Mol Sci. 2024 Jul;25(13). PMC11241568, F2

Effects of IL-7 and TLSP on the JAK–STAT signaling pathway and the action of selected inhibitors of pathway components: IL-7 leads to the activation of Janus kinases JAK1 and JAK3, as well as STAT1, STAT3, and STAT5, which are translocated to the cell nucleus, regulating gene expression. TSLP, through heterodimerization of IL-7α with CRLF2, activates JAK1 and JAK2, as well as the effector STAT5, which translocate to the cell nucleus and influences gene expression. Fludarabine is an inhibitor of STAT1, while ruxolitinib and fedratinib are JAK2 inhibitors. By preventing the activation of their target molecules, these drugs exert inhibitory effects on the JAK–STAT pathway

Text mining of the figure suggests these Homo sapiens genes: JAK1, JAK3, STAT1, STAT3, CRLF2, TSLP, JAK2
